3 reactions in ModelSEED biochemistry, ordered through shared intermediates.

1. ATP + 4-5-dihydroxy-2-3-pentanedione <=> ADP + H+ + 4-hydroxy-2,3-pentanedione-5-phosphate
  RXN0-5461.c, rxn26350; EC 2.7.1.189; dG'0 -2.6 +/- 0.4 kcal/mol (eQuilibrator)
2. 4-hydroxy-2,3-pentanedione-5-phosphate <=> 3-hydroxy-2,4-pentadione-5-phosphate
  unnamed reaction, rxn48389; EC 5.3.1.32; dG'0 0.0 +/- 0.0 kcal/mol (eQuilibrator)
3. Acetyl-CoA + Glycerone-phosphate <=> CoA + 3-hydroxy-2,4-pentadione-5-phosphate
  unnamed reaction, rxn46396; EC 2.3.1.245; dG'0 7.4 +/- 0.5 kcal/mol (eQuilibrator)

The MetaCyc pathway above is autoinducer AI-2 degradation.
Classes: Secondary Metabolite Degradation; Degradation/Utilization/Assimilation